MNXR113068: 15,9'-dicis-phytofluene:plastoquinone oxidoreductase

Reaction: a plastoquinone (MNXM145579) + 15,9'-di-cis-phytofluene (MNXM2594) = 9,9',15-tri-cis-zeta-carotene (MNXM1716) + a plastoquinol (MNXM7678)
Mass and charge balanced.
Compounds:
- a plastoquinone (MNXM145579; chebi:17757), C13H16O2, charge 0, SMILES CC(C)=CCC1=CC(=O)C(C)=C(C)C1=O
- 15,9'-di-cis-phytofluene (MNXM2594; chebi:61990), C40H62, charge 0, SMILES CC(C)=CCC/C(C)=C/CC/C(C)=C\C=C\C(C)=C\C=C/C=C(\C)CC/C=C(\C)CC/C=C(\C)CCC=C(C)C
- 9,9',15-tri-cis-zeta-carotene (MNXM1716; chebi:48717), C40H60, charge 0, SMILES CC(C)=CCC/C(C)=C/CC/C(C)=C\C=C\C(C)=C\C=C/C=C(C)/C=C/C=C(/C)CC/C=C(\C)CCC=C(C)C
- a plastoquinol (MNXM7678; chebi:62192), C13H18O2, charge 0, SMILES CC(C)=CCC1=C(O)C(C)=C(C)C(O)=C1
EC numbers: 1.3.5.5 (15-cis-phytoene desaturase)

The same reaction in each source database:
- KEGG R09654 (15,9'-dicis-phytofluene:plastoquinone oxidoreductase): 15,9'-dicis-Phytofluene + Plastoquinone <=> 9,15,9'-tricis-zeta-Carotene + Plastoquinol
